MNXR203876: reaction in the MetaNetX namespace

Reaction: 15-DMT or M-III, 15-O-desmethyl tacrolimus (MNXM1560250) [side 1] + H(+) (MNXM1) [side 2] + ADP (MNXM40333) [side 2] + phosphate (MNXM9) [side 2] = 15-DMT or M-III, 15-O-desmethyl tacrolimus (MNXM1560250) [side 2] + ATP (MNXM3) [side 2] + H2O (WATER) [side 2]
Mass and charge balanced. Transport between compartments.

The same reaction in each source database:
- VMH 15DMTtu: Water [cytosol] + ATP [cytosol] + 15-DMT or M-III, 15-O-desmethyl tacrolimus [cytosol] => h [cytosol] + ADP [cytosol] + hydrogenphosphate [cytosol] + 15-DMT or M-III, 15-O-desmethyl tacrolimus [extracellular]
